Social behavior enabled by adgrl3.1 Drer
GO-CAM causal activity model. Organism: Danio rerio.

Activities:
1. activity of adgrl3.1 [mutant phenotype: PMID 39542203]
   is causally upstream of or within cognition [mutant phenotype: PMID 39542203]
2. activity of adgrl3.1 [mutant phenotype: PMID 39542203]
   is causally upstream of or within social behavior [mutant phenotype: PMID 39542203]

Gene products: adgrl3.1